S-adenosyl-L-methionine biosynthesis in Thermococcus gammatolerans (strain DSM 15229 / JCM 11827 / EJ3)

Class: Amino-acid biosynthesis

Sub-pathway: S-adenosyl-L-methionine from L-methionine
Step 1 of 1: S-adenosylmethionine synthase, gene mat (TGAM_0577), UniProt C5A4B7, EC 2.5.1.6
  L-methionine + ATP + H2O = S-adenosyl-L-methionine + phosphate + diphosphate [RHEA:21080]
  Cofactors: Mg(2+)
  Evidence for the pathway: by sequence model
